MNXR157523: Glycaldehyde transport via ABC system periplasm

Reaction: H(+) [side 1] + ADP [side 1] + glycolaldehyde [side 1] + phosphate [side 1] = ATP [side 1] + glycolaldehyde [side 2] + H2O [side 1]
Mass and charge balanced. Transport between compartments.

The same reaction in each source database:
- BiGG GCALDtabcpp (Glycaldehyde transport via ABC system periplasm): ADP C10H12N5O10P2 [cytosol] + Glycolaldehyde [cytosol] + H+ [cytosol] + Phosphate [cytosol] = ATP C10H12N5O13P3 [cytosol] + H2O H2O [cytosol] + Glycolaldehyde [periplasm]
